MNXR131145: D-serine ammonia-lyase

Reaction: 2-oxobutanoate + NH4(+) = D-threonine
Mass and charge balanced.
Compounds:
- 2-oxobutanoate (MNXM159; chebi:16763), C4H5O3, charge -1, SMILES CCC(=O)C(=O)[O-]
- NH4(+) (MNXM729302; chebi:28938), H4N, charge 1, SMILES [H][N+]([H])([H])[H]
- D-threonine (MNXM2514; chebi:57757), C4H9NO3, charge 0, SMILES C[C@H](O)[C@@H]([NH3+])C(=O)[O-]
EC numbers: 4.3.1.18 (D-serine ammonia-lyase)

The same reaction in each source database:
- SABIO-RK 12192: D-Threonine = NH3 + 2-Oxobutyrate
